3-phosphoshikimate 1-carboxyvinyltransferase (gene AROA, UniProt Q4L6G8, HMDBP12893); also called 5-enolpyruvylshikimate-3-phosphate synthase, EPSP synthase, EPSPS

Organism: Staphylococcus haemolyticus JCSC1435
EC: 2.5.1.19
Specific function: Catalyzes the transfer of the enolpyruvyl moiety of phosphoenolpyruvate (PEP) to the 5-hydroxyl of shikimate-3-phosphate (S3P) to produce enolpyruvyl shikimate-3-phosphate and inorganic phosphate.
Domains: EPSP_synthase (PF00275)

Associated metabolites
D-Erythrose; Shikimate-3-phosphate

Pathways
Biosynthesis of amino acids (map01230); Biosynthesis of secondary metabolites (map01110); chorismate biosynthesis; Phenylalanine, tyrosine and tryptophan biosynthesis (map00400)

Gene Ontology
Biological process: cellular amino acid biosynthetic process; aromatic amino acid family biosynthetic process; chorismate biosynthetic process
Cellular component: cytoplasm
Molecular function: 3-phosphoshikimate 1-carboxyvinyltransferase activity

References
PMID 16237012